Reaction: (1R,4S)-Iso-dihydrocarvone <-> (4S,7R)-4-Isopropenyl-7-methyl-2-oxo-oxepanone (SABIO-RK)